SDR16C5 (Homo sapiens): relations recorded in Comparative Toxicogenomics Database
Gene-to-gene relations here were derived automatically, often by joining two papers through a shared chemical. They need not mean that one gene acts on the other.

SDR16C5 catalyses a step that follows the step catalysed by LRAT [PMID 18316031, 18926804, 27793605]; RBP1 [PMID 16150442, 18926804, 27793605]; STRA6 [PMID 18316031, 18926804, 27793605].
SDR16C5 catalyses a step that precedes the step catalysed by CYP1A1 [PMID 10874126, 27793605]; CYP26A1 [PMID 12091498, 17460545, 25492813, 27793605]; CYP2C8 [PMID 10874126, 27793605]; CYP2C9 [PMID 10874126, 27793605]; CYP3A4 [PMID 10874126, 27793605].
SDR16C5 changes the state of AKR1C3 [PMID 27793605, 32588086]; ALB [PMID 16569428, 16608438, 17184834, 17217919, 27793605]; ALDH1A1 [PMID 23220587, 27793605]; AMBP [PMID 16461020, 27793605]; ANGPT2 [PMID 17170094, 27793605]; APOA2 [PMID 8668150, 27793605]; APOD [PMID 27793605, 28182653]; APP [PMID 17199430, 19476501, 27793605]; AREG [PMID 17763283, 27793605]; ATG12 [PMID 27793605, 28978663]; ATG5 [PMID 27793605, 28978663]; BAX [PMID 16242776, 27793605]; BID [PMID 18098270, 27793605]; BTG2 [PMID 16782888, 27793605]; CAMK2G [PMID 17431504, 27793605]; CASP3 [PMID 15703382, 16135400, 16242776, 16291826, 16568081, 16826196 and 8 more]; CASP7 [PMID 16166294, 27793605]; CASP8 [PMID 16135400, 16242776, 18098270, 27793605]; CASP9 [PMID 16166294, 16826196, 17387344, 17701358, 27793605]; CCNA2 [PMID 12012012, 27793605]; CCNE1 [PMID 16765349, 16766008, 27793605]; CCNH [PMID 16935935, 27793605]; CD1D [PMID 17392484, 27793605]; CDK2 [PMID 12012012, 16765349, 16766008, 27793605]; CEBPA [PMID 16226872, 16325577, 16608438, 27793605].
SDR16C5 changes the state of CEBPB [PMID 16352814, 17656649, 19690170, 27793605]; CEBPE [PMID 17431504, 27793605]; CRABP2 [PMID 15958702, 16919229, 16979656, 17387344, 27793605]; CREBBP [PMID 16417649, 16757381, 17307735, 27793605]; CRIPTO [PMID 16954206, 27793605]; CRIPTO3 [PMID 16954206, 27793605]; CXCL12 [PMID 17656649, 27793605]; CXCL16 [PMID 16142401, 27793605]; CXCL8 [PMID 17235257, 17763283, 27793605]; CYP26A1 [PMID 21906690, 27793605]; CYP26B1 [PMID 21906690, 27793605]; CYP26C1 [PMID 21906690, 27793605]; CYP7A1 [PMID 27793605, 30709899]; DAXX [PMID 19690170, 27793605]; DFFA [PMID 17701358, 17960384, 27793605]; DPYSL2 [PMID 17229153, 27793605]; DRD2 [PMID 26655721, 27793605]; FOLR2 [PMID 16740727, 27793605]; FOS [PMID 27793605, 30709899]; GDNF [PMID 16849523, 27793605]; H3-4 [PMID 15959780, 27793605]; H4C1 [PMID 17079450, 27793605]; H4C11 [PMID 17079450, 27793605]; H4C12 [PMID 17079450, 27793605]; H4C13 [PMID 17079450, 27793605].
SDR16C5 changes the state of H4C14 [PMID 17079450, 27793605]; H4C15 [PMID 17079450, 27793605]; H4C16 [PMID 17079450, 27793605]; H4C2 [PMID 17079450, 27793605]; H4C3 [PMID 17079450, 27793605]; H4C4 [PMID 17079450, 27793605]; H4C5 [PMID 17079450, 27793605]; H4C6 [PMID 17079450, 27793605]; H4C8 [PMID 17079450, 27793605]; H4C9 [PMID 17079450, 27793605]; HAS2 [PMID 17307735, 27793605]; HGF [PMID 11223164, 17170094, 27793605]; HNF4A [PMID 27793605, 30709899]; IFNG [PMID 11970994, 16872382, 27793605]; IGF2 [PMID 16680587, 27793605]; IGF2R [PMID 16680587, 27793605]; IL10 [PMID 16872382, 17209053, 27793605]; IL12A [PMID 17118196, 27793605]; IL12B [PMID 17118196, 27793605]; IL1B [PMID 26892147, 27793605]; IL2 [PMID 12421932, 27793605]; IL4 [PMID 16872382, 27793605]; IL6 [PMID 17763283, 27793605]; INS [PMID 16473924, 27793605]; IRF1 [PMID 16530516, 27793605].
SDR16C5 changes the state of ITGAV [PMID 11369141, 11718225, 27793605]; ITGB1 [PMID 11369141, 11718225, 27793605]; JUN [PMID 27793605, 30709899]; LCN1 [PMID 16461020, 27793605]; LCN2 [PMID 16671099, 27793605]; MAPT [PMID 16417947, 26655721, 27793605]; MED1 [PMID 17307735, 27793605]; MIR223 [PMID 16325577, 27793605]; MMP2 [PMID 21274875, 24374174, 27793605]; NCOA1 [PMID 15578590, 27793605]; NCOA2 [PMID 15578590, 27793605]; NCOA3 [PMID 15578590, 16456540, 17307735, 27793605]; NFIA [PMID 16325577, 27793605]; NOS2 [PMID 17306764, 27793605]; NPHS1 [PMID 12660332, 27793605]; NPM1 [PMID 17318229, 27793605]; NR1I3 [PMID 27793605, 31312845]; NR4A1 [PMID 14592536, 27793605]; NR6A1 [PMID 16954206, 27793605]; OBP2A [PMID 16461020, 27793605]; PARP1 [PMID 14519626, 16168621, 16826196, 17387344, 21626648, 25331497 and 2 more]; PAX3 [PMID 17229153, 27793605]; PCNA [PMID 16055921, 27793605]; PDK4 [PMID 16757381, 27793605]; PML [PMID 12130515, 16935935, 27793605, 28130038].
SDR16C5 changes the state of POU2F1 [PMID 16352814, 27793605]; PPARG [PMID 14506281, 27793605]; PPP2CA [PMID 16206244, 27793605]; PRAME [PMID 16179254, 27793605]; PRMT1 [PMID 16782888, 27793605]; PTGDS [PMID 16461020, 22043816, 27793605]; PTK2 [PMID 11369141, 12431242, 14519626, 15688020, 16168621, 16196285 and 21 more]; RARA [PMID 1318502, 12130515, 14592536, 15171703, 15578590, 16055921 and 14 more]; RARB [PMID 15958702, 15959780, 16740727, 17079450, 17387344, 27793605 and 1 more]; RARG [PMID 1318502, 9144408, 12504905, 15615532, 16417947, 16740727 and 8 more]; RB1 [PMID 16226872, 27793605]; RBL2 [PMID 16206244, 27793605]; RBP1 [PMID 17079450, 27793605]; RBP4 [PMID 16461020, 27793605]; RORB [PMID 27793605, 31195007]; RXRA [PMID 14592536, 15171703, 16757381, 16946489, 17306764, 17392484 and 6 more]; RXRB [PMID 15958702, 23843199, 27793605]; RXRG [PMID 23843199, 27793605]; SAT1 [PMID 14506281, 27793605]; SCN2A [PMID 26655721, 27793605]; SIN3A [PMID 16782888, 27793605]; SLCO1A2 [PMID 22474172, 27793605]; SNAP25 [PMID 26655721, 27793605]; SP1 [PMID 16740727, 16757381, 17307735, 27793605]; SPI1 [PMID 16352814, 27793605].
SDR16C5 changes the state of SPTAN1 [PMID 16826196, 27793605]; TFAP2A [PMID 17229153, 17318229, 27793605]; TGFA [PMID 16473924, 27793605]; TGFB1 [PMID 17098229, 27793605]; TGFB2 [PMID 15970678, 16473924, 27793605]; THRB [PMID 27793605, 31566444]; TP53 [PMID 15674351, 27793605]; TUBB3 [PMID 26655721, 27793605]; VDR [PMID 22474172, 27793605]; VEGFA [PMID 16096774, 16116481, 17170094, 19910455, 27793605]; XAF1 [PMID 16530516, 27793605]; ZMYND8 [PMID 26655721, 27793605].
SDR16C5 controls consumption of all-trans-retinal [PMID 18926804]; all-trans-retinol [PMID 1889753, 2935875, 3013304, 9228021, 9677409, 10329026 and 4 more].
SDR16C5 controls production of all-trans-retinal [PMID 1889753, 2935875, 3013304, 9228021, 9677409, 10329026 and 4 more]; all-trans-retinoic acid [PMID 27793605].
SDR16C5 is affected by 1H-imidazole [PMID 18926804]; 2-palmitoylglycerol [PMID 37199045]; 4-nonylphenol [PMID 23626723]; 4-tert-octylphenol [PMID 23626723]; Arsenic [PMID 32525701]; Lactic Acid [PMID 30851411]; N(alpha)-methyl-L-tryptophan [PMID 31054353]; N-Nitrosopyrrolidine [PMID 32234424]; NAD [PMID 18926804]; O-methyleugenol [PMID 32234424]; aflatoxin B1 [PMID 20106945, 22100608]; all-trans-retinoic acid [PMID 27793605]; arsenite(3-) [PMID 32076005]; benzo[a]pyrene [PMID 27901495, 32234424]; calcitriol [PMID 16002434]; copper(II) sulfate [PMID 19549813]; cyclosporin A [PMID 20106945]; fonofos [PMID 22847954]; paracetamol [PMID 26690555]; parathion [PMID 22847954]; silicon dioxide [PMID 25895662]; sodium arsenite [PMID 34032870]; sulforaphane [PMID 31838189]; terbufos [PMID 22847954]; trichostatin A [PMID 24935251].
SDR16C5 is affected by valproic acid [PMID 24935251].